Curated chemical-gene interactions, Comparative Toxicogenomics Database
Organism: Oryctolagus cuniculus

Effects on cell and tissue processes:
- the compound promotes the reaction [Potassium Chloride results in increased negative regulation of cap-dependent translational initiation], in Reticulocytes, Cell-Free System (PMID 25268112)
- the compound results in increased negative regulation of cap-dependent translational initiation, in Reticulocytes, Cell-Free System (PMID 25268112)
- the compound results in increased positive regulation of viral translation, in Reticulocytes, Cell-Free System (PMID 25268112)

Compound: Enzymes and Coenzymes (MeSH D045762)
